Organism: Saccharomyces cerevisiae S288C
EC: 2.4.1.117

## Reactions catalysed
Uridine diphosphate glucose + Dolichol phosphate => UDP + Dolichyl b-D-glucosyl phosphate

Enzyme or complex: Dolichyl-phosphate beta-glucosyltransferase (ALG5, UniProt P40350)